Automatic matches of the figure's words to Homo sapiens gene names (unchecked): TNF, IL1B, IL13, NFKB1

Caption: Prooxidant pathway for NP-induced toxicity: various NP exhibit oxidative stress dependent toxicity. Upon NP exposure, ROS generation is capable of inducing oxidative DNA damage, strand breaks, protein denaturation, and lipid peroxidation thereby demonstrating the mutagenic and carcinogenic characteristics associated with NP. Excess free radical production leads to mitochondrial membrane damage causing necrosis and cell death. Phagocytes including neutrophils and macrophages generate massive ROS upon incomplete phagocytosis of NP through the NADPH-oxidase enzyme system whereas NP-induced ROS triggers an inflammatory cascade of chemokine and cytokine expression via activation of cell signaling pathways such as MAPK, NF-κB, Akt, and RTK. Furthermore, oxidative stress mediated stimulation of these cellular mechanisms results in transcription of genes responsible for fibrosis, EMT, and carcinogenesis. NP-elicited ROS is at the center stage for majority of the ensuing adverse outcomes.
Paper: Mechanisms of Nanoparticle-Induced Oxidative Stress and Toxicity. Amruta Manke, et al. Biomed Res Int. 2013;2013:942916. PMC3762079, F1
Pathway figure: Prooxidant pathway for NP-induced toxicity: various NP exhibit oxidative stress dependent toxicity
